MNXR190537: N acetyl D mannosamine proton symport

Reaction: PMF [side 1] + N-acetyl-D-mannosamine [side 1] = PMF [side 2] + N-acetyl-D-mannosamine [side 2]
Mass and charge balanced. Transport between compartments.

The same reaction in each source database:
- BiGG ACMANAt2 (N acetyl D mannosamine proton symport): N-Acetyl-D-mannosamine [cytosol] + H+ [cytosol] = N-Acetyl-D-mannosamine [extracellular] + H+ [extracellular]
- ModelSEED rxn05486 (N-acetyl-D-mannosamine proton symport; ACMANAt2): H+ [outside] + N-Acetyl-D-mannosamine [outside] = H+ [inside] + N-Acetyl-D-mannosamine [inside]
- VMH ACMANAtr: h [extracellular] + N-acetyl-D-mannosamine [extracellular] => h [cytosol] + N-acetyl-D-mannosamine [cytosol]
- VMH ACMANAtrpp: h [periplasm] + N-acetyl-D-mannosamine [periplasm] => h [cytosol] + N-acetyl-D-mannosamine [cytosol]
